# 17beta-estradiol
Type: small molecule
Organism: Homo sapiens
Identifier: CHEBI:16469

Targets:
1. 17beta-estradiol (small molecule) up-regulates AKT2 (indirect). PMID 12554767
2. 17beta-estradiol (small molecule) up-regulates Corticotropin (indirect). PMID 24631756
3. 17beta-estradiol (small molecule) up-regulates MAPK3 (indirect). PMID 11043579
4. 17beta-estradiol (small molecule) up-regulates the activity of ESR1 by chemical activation. PMID 9048584
5. 17beta-estradiol (small molecule) up-regulates ESR1 by chemical activation. PMID 17478088
6. 17beta-estradiol (small molecule) up-regulates ESR2 by chemical activation. PMID 17478088
7. 17beta-estradiol (small molecule) up-regulates the activity of ESR2 by chemical activation. PMID 9048584
8. 17beta-estradiol (small molecule) up-regulates GPER1 by chemical activation. PMID 18262661, PMID 15705806
9. 17beta-estradiol (small molecule) up-regulates MAPK15 by chemical activation. PMID 11043579
10. 17beta-estradiol (small molecule) up-regulates the quantity of 17beta-estradiol 3-sulfate(1-) (small molecule) as its precursor. PMID 7779757
11. 17beta-estradiol (small molecule) up-regulates the quantity of 4-hydroxy-17beta-estradiol (small molecule) as its precursor. PMID 8790407
12. 17beta-estradiol (small molecule) up-regulates the quantity of estrone (small molecule) as its precursor. PMID 16166196, PMID 8994190, PMID 8099587